A compound

[Properties]
* Formula: C41H49F2N8O9P
* Exact mass: 866.3328
* Mol weight: 866.85

[Pathways]
* Antifungal agents (map07026)

The compound described above: Sch 59884
KEGG compound C14816

[Cross-references]
* CAS: 200346-83-4
* PubChem: 17395814
* ChEBI: 34971
* J-GLOBAL: J1.659.071A
